UBC1 (SGD:S000002584)
GO-CAM causal activity model. Organism: Saccharomyces cerevisiae S288C.

Annotated activities:
- UBC1 acts in ERAD pathway [genetic interaction: PMID 10878801]
- UBC1 acts in ubiquitin-dependent protein catabolic process [mutant phenotype: PMID 2265617]
- UBC1 acts in vesicle organization [mutant phenotype: PMID 11134048]
- UBC1 has proteasome binding [direct assay: PMID 10848595]
- UBC1 has protein binding; input IPA1 [physical interaction: PMID 29519818]
- UBC1 has ubiquitin-protein transferase activity [sequence similarity: PMID 2265617]
Other statements:
- UBC1 (located in cytosol) [high throughput direct assay: PMID 26928762]